LRRC17
Organism: Homo sapiens
Identifier: Q8N6Y2
Protein name: Leucine-rich repeat-containing protein 17

Regulation collected from pathway and interaction resources:
AR (Androgen receptor) regulates transcription of LRRC17 [HTRIdb; PMID 20610535]

Intercellular roles and location: ecm, extracellular, secreted